# PAX7
Type: protein
Organism: Homo sapiens
Identifier: P23759
Protein name: Paired box protein Pax-7

Targets:
- PAX7 up-regulates Quiescence (phenotype) (indirect). PMID 15843801, PMID 15501225
- PAX7 down-regulates Differentiation (phenotype) (indirect). PMID 15501225
- PAX7 destabilizes MYOD1 (indirect). PMID 17548510
- PAX7 down-regulates Skeletal_muscle_differentiation (phenotype) (indirect). PMID 22493066
- PAX7 up-regulates KMT2A by binding; target in MLL1 complex. PMID 22863532
- PAX7 up-regulates KMT2D by binding; target in MLL2 complex. PMID 22863532
- PAX7 up-regulates MLL1 complex (complex) by binding. PMID 22863532
- PAX7 up-regulates MLL2 complex (complex) by binding. PMID 22863532
- PAX7 is a component of PAX7/MLL1 complex (complex). PMID 22863532
- PAX7 is a component of PAX7/MLL2 complex (complex). PMID 22863532
- PAX7 increases the expression of MYF5 by transcriptional regulation. PMID 18066051, PMID 29681515
- PAX7 increases the expression of MYOD1 by transcriptional regulation (indirect). PMID 18854138